Regulon: StpA regulon
Species: Escherichia coli K-12 MG1655
Database: RegulonDB 14.5
Description: StpA protein, for "Suppressor of td phenotype A," is a nucleoid-associated multifunctional protein that acts as a transcriptional repressor , in chromosomal DNA packaging , and as a chaperone . When StpA binds DNA, it is able to form a rigid filament, and thus the access to DNA is blocked . This protein is negatively autoregulated and it is involved in the ss-glucoside utilization systems and the homologous recombination and repair of bleomycin damage .
Encoded by: stpA
Also called: HnsB; StpA; H-NS-like DNA-binding transcriptional repressor with RNA chaperone activity
Active forms: StpA
Regulator type: transcription factor
Targets: 19 genes (11 activated, 8 repressed, 0 both)
Site symmetry: inverted-repeat
Sequences: binding site in capitals, flanks in lower case

Regulated transcription units and genes:
- leuO (promoter leuOp2): leuO, DNA-binding transcriptional dual regulator LeuO
    repressor; weak evidence (gene expression analysis). PMID 22295907
- ssrS-ygfA (promoter ssrSp2, sigma70): ssrS, 6S RNA; fau, 5-formyltetrahydrofolate cyclo-ligase
    repressor; strong evidence (binding of purified proteins; gene expression analysis). PMID 18177266
- ssrS-ygfA (promoter ssrSp1, sigma70): ssrS, 6S RNA; fau, 5-formyltetrahydrofolate cyclo-ligase
    repressor; strong evidence (binding of purified proteins; gene expression analysis). PMID 18177266
- casABCDE12 (promoter casAp, sigma70): casA, type I-E CRISPR system Cascade subunit CasA; casB, type I-E CRISPR system Cascade subunit CasB; casC, type I-E CRISPR system Cascade subunit CasC; casD, type I-E CRISPR system Cascade subunit CasD; casE, pre-CRISPR RNA endonuclease; cas1, multifunctional nuclease Cas1; cas2, CRISPR-associated endoribonuclease Cas2
    activator, site aagtttctttAATAATAAAACGAATaacttgcaga at -46.0 from the transcription start; confirmed evidence (binding of purified proteins; site mutation; gene expression analysis; high-throughput dna affinity purification (dap) sequencing). PMID 20132443, 32385085, 34824476
- malEFGH (promoter malEp, sigma70): malE, maltose ABC transporter periplasmic binding protein; malF, maltose ABC transporter membrane subunit MalF; malG, maltose ABC transporter membrane subunit MalG; malH, small regulatory RNA MalH
    activator; weak evidence (gene expression analysis). PMID 32385085
- ssrS (promoter ssrSp, sigma38): ssrS, 6S RNA
    repressor; strong evidence (binding of purified proteins; gene expression analysis). PMID 18177266
- proVWX (promoter proVp3, sigma70): proV, glycine betaine ABC transporter ATP binding subunit ProV; proW, glycine betaine ABC transporter membrane subunit ProW; proX, glycine betaine ABC transporter periplasmic binding protein ProX
    repressor; unrated evidence (quantitative reverse transcription polymerase chain reaction evidence). PMID 37978176
- stpA (promoter stpAp1, sigma70): stpA, DNA-binding transcriptional repressor StpA with RNA chaperone activity
    repressor; weak evidence (gene expression analysis). PMID 18245262
- bglG (promoter bglGp1): bglG, transcriptional antiterminator BglG
    repressor; weak evidence (gene expression analysis). PMID 18245262, 20952573, 32385085, 36142257
